Relations of Homo sapiens LSM10 in Comparative Toxicogenomics Database, through Pathway Commons
Gene-to-gene relations here were derived automatically, often by joining two papers through a shared chemical. They need not mean that one gene acts on the other.

LSM10 has its expression controlled by PIK3CA [PMID 20453058].
LSM10 has its state changed by AQP7 [PMID 11972053, 32406909]; AQP9 [PMID 11972053, 19341753, 32406909]; AS3MT [PMID 28537708, 32406909]; CTSL [PMID 23968587, 32406909]; GSTO1 [PMID 16930657, 32406909]; PNP [PMID 12928150, 19248796, 32406909]; SLCO1B1 [PMID 16479312, 32406909].
LSM10 is affected by (-)-epigallocatechin 3-gallate [PMID 22079256]; Arsenic [PMID 25304211]; Resveratrol [PMID 23557933]; aflatoxin B1 [PMID 27153756]; aristolochic acid A [PMID 33212167]; arsenite(3-) [PMID 32406909]; bisphenol A [PMID 30903817]; copper(II) sulfate [PMID 19549813]; crocidolite asbestos [PMID 29523930]; disodium selenite [PMID 18175754]; formaldehyde [PMID 23649840]; methyl methanesulfonate [PMID 23649840]; nickel atom [PMID 25583101]; potassium chromate [PMID 22079256]; valproic acid [PMID 23179753, 29154799].
LSM10 is in a complex with G3BP1.